Pathway figure: IL-33 signaling pathway
Paper: Interleukin-33: Its Emerging Role in Allergic Diseases. Wen Ding, et al. Molecules. 2018 Jul;23(7):1665. PMC6099536, F1
Automatic matches of the figure's words to Homo sapiens gene names (unchecked): IL33, JAK2, ST2, IRAK4, MYD88, UNK, IRAK1, SIGIRR
Automatic matches of the figure's words to Mus musculus gene names (unchecked): Jak2, Irak4, Myd88, Unk, Irak1, Sigirr

Caption: IL-33 signaling pathway. IL-33 binds with ST2 transmembrane isoform and IL-1 receptor accessory protein (IL-1RAcP), leading to the downstream activation of several signaling pathways. MyD88 recruitment at TIR domain is essential for IL-33-ST2-mediated signaling cascade. On one hand, the downstream activation of TRAF6 and IRAK4 proteins activates the inhibitor of nuclear factor-κB kinase (IKK) complex, leading to NF-κB activation. On the other hand, in the absence of TRAF6, downstream activation of MAPKs leading to activation of AP-1. Next, NF-κB and AP-1 bind to DNA and induce the expression of various Th2-related cytokines, chemokines and antibodies. sST2 acts as a decoy receptor and results in the competitive inhibition of IL-33 biological activity. Single Ig IL-1R-related molecule (SIGIRR) acts as negative regulator for TIR signaling, leading to the suppression of IL-33/ST2 signaling pathways.
